Pak2: innate immunity interactions
Curated in InnateDB. Organism: Mus musculus.

Pak2 physically interacts with Rac1 (physical interaction). pull down, macrophage, bone marrow, PMID 15292195
Phosphorylation of Mknk1 by Pak2 (phosphorylation; Mknk1 as enzyme target, Pak2 as enzyme). protein kinase assay, PMID 15234964